# ribosome maturation protein SDO1
KEGG ortholog K14574
Symbol: SDO1, SBDS

[Pathways]
  Ribosome biogenesis in eukaryotes (map03008)

[Diseases]
  Shwachman-Diamond syndrome (H00439)
  Aplastic anemia (H01132)

[Functional classification]
  KEGG Orthology (KO) > Brite Hierarchies > Protein families: genetic information processing > Ribosome biogenesis
  Ribosome biogenesis > Eukaryotic type > Pre-60S particles > Export and cytoplasmic maturation factors

[Genes in model organisms]
  Homo sapiens (human): SBDS
  Mus musculus (house mouse): Sbds
  Drosophila melanogaster (fruit fly): Sbds
  Caenorhabditis elegans (nematode): sbds-1
  Saccharomyces cerevisiae (budding yeast): SDO1
  Arabidopsis thaliana (thale cress): AT1G43860
  Rattus norvegicus (rat): Sbds
  Danio rerio (zebrafish): sbds
  Schizosaccharomyces pombe (fission yeast): sdo1
  Oryza sativa japonica (Japanese rice): 4344458

[Cross-references]
  COG: COG1500

[References]
  Luz JS et al. Sdo1p, the yeast orthologue of Shwachman-Bodian-Diamond syndrome protein, binds RNA and interacts with nuclear rRNA-processing factors. Yeast 26:287-98 (2009) doi:10.1002/yea.1668
  Finch AJ et al. Uncoupling of GTP hydrolysis from eIF6 release on the ribosome causes Shwachman-Diamond syndrome. Genes Dev 25:917-29 (2011) doi:10.1101/gad.623011
